Phosphatidylinositol metabolism: steps and enzymes across species

Class: Phospholipid metabolism. Curated in 14 organisms.

Members:
- Phosphatidyl-myo-inositol mannosyltransferase (EC 2.4.1.345), 6 proteins: a 1,2-diacyl-sn-glycero-3-phospho-(1D-myo-inositol) + GDP-alpha-D-mannose = a 1,2-diacyl-sn-glycero-3-phospho-[alpha-D-mannopyranosyl-(1<->6)-D-myo-inositol] + GDP + H(+)
- GDP-mannose-dependent alpha-mannosyltransferase (EC 2.4.1.-), 4 proteins
- Inositol hexakisphosphate kinase 2 (EC 2.7.4.-), 4 proteins: 1D-myo-inositol hexakisphosphate + ATP = 5-diphospho-1D-myo-inositol 1,2,3,4,6-pentakisphosphate + ADP
- Polyprenol-phosphate-mannose-dependent alpha-(1-2)-phosphatidylinositol mannoside mannosyltransferase (EC 2.4.1.-), 3 proteins
- Probable monoacyl phosphatidylinositol tetramannoside-binding protein LpqW, 3 proteins
- Phosphatidylinositol mannoside acyltransferase (EC 2.3.1.265), 3 proteins: a 2,6-O-bis(alpha-D-mannopyranosyl)-1-phosphatidyl-1D-myo-inositol + an acyl-CoA = a 2-O-(alpha-D-mannosyl)-6-O-(6-O-acyl-alpha-D-mannosyl)-1-phosphatidyl-1D-myo-inositol + CoA; a 1,2-diacyl-sn-glycero-3-phospho-[alpha-D-mannopyranosyl-(1<->6)-D-myo-inositol] + an acyl-CoA = a 1,2-diacyl-sn-glycero-3-phospho-[alpha-D-6-acyl-mannopyranosyl-(1<->6)-D-myo-inositol] + CoA
- GDP-mannose-dependent alpha-(1-6)-phosphatidylinositol monomannoside mannosyltransferase (EC 2.4.1.346), 3 proteins: a 1,2-diacyl-sn-glycero-3-phospho-[alpha-D-mannopyranosyl-(1<->6)-D-myo-inositol] + GDP-alpha-D-mannose = a 2,6-O-bis(alpha-D-mannopyranosyl)-1-phosphatidyl-1D-myo-inositol + GDP + H(+); a 1,2-diacyl-sn-glycero-3-phospho-[alpha-D-6-acyl-mannopyranosyl-(1<->6)-D-myo-inositol] + GDP-alpha-D-mannose = a 2-O-(alpha-D-mannosyl)-6-O-(6-O-acyl-alpha-D-mannosyl)-1-phosphatidyl-1D-myo-inositol + GDP + H(+)
- Polyprenol-phosphate-mannose-dependent alpha-(1-2)-phosphatidylinositol pentamannoside mannosyltransferase (EC 2.4.1.-), 3 proteins
- Inositol polyphosphate multikinase (EC 2.7.1.140, 2.7.1.151, 2.7.1.153), 3 proteins: 1D-myo-inositol 1,4,5-trisphosphate + 2 ATP = 1D-myo-inositol 1,3,4,5,6-pentakisphosphate + 2 ADP + 2 H(+); 1D-myo-inositol 1,3,4,6-tetrakisphosphate + ATP = 1D-myo-inositol 1,3,4,5,6-pentakisphosphate + ADP + H(+); 1-octadecanoyl-2-(5Z,8Z,11Z,14Z)-eicosatetraenoyl-sn-glycero-3-phospho-1D-myo-inositol 4,5-bisphosphate + ATP = 1-octadecanoyl-2-(5Z,8Z,11Z,14Z-eicosatetraenoyl)-sn-glycero-3-phospho-(1D-myo-inositol 3,4,5-triphosphate) + ADP + H(+); a 1,2-diacyl-sn-glycero-3-phospho-(1D-myo-inositol-4,5-bisphosphate) + ATP = a 1,2-diacyl-sn-glycero-3-phospho-(1D-myo-inositol-3,4,5-trisphosphate) + ADP + H(+); 1D-myo-inositol 1,4,5,6-tetrakisphosphate + ATP = 1D-myo-inositol 1,3,4,5,6-pentakisphosphate + ADP + H(+)
- Phospholipase DDHD1 (EC 3.1.1.111, 3.1.1.32, 3.1.1.118), 3 proteins: a 1,2-diacyl-sn-glycero-3-phosphate + H2O = a 2-acyl-sn-glycerol 3-phosphate + a fatty acid + H(+); a 1,2-diacyl-sn-glycero-3-phospho-(1D-myo-inositol) + H2O = a 2-acyl-sn-glycero-3-phospho-D-myo-inositol + a fatty acid + H(+); 1-octadecanoyl-2-(5Z,8Z,11Z,14Z-eicosatetraenoyl)-sn-glycero-3-phospho-(1D-myo-inositol) + H2O = 2-(5Z,8Z,11Z,14Z-eicosatetraenoyl)-sn-glycero-3-phospho-(1D-myo-inositol) + octadecanoate + H(+); a 1-acyl-2-(5Z,8Z,11Z,14Z-eicosatetraenoyl)-sn-glycero-3-phospho-(1D-myo-inositol) + H2O = 2-(5Z,8Z,11Z,14Z-eicosatetraenoyl)-sn-glycero-3-phospho-(1D-myo-inositol) + a fatty acid + H(+); 1,2-dihexadecanoyl-sn-glycero-3-phospho-(1D-myo-inositol) + H2O = 2-hexadecanoyl-sn-glycero-3-phospho-(1D-myo-inositol) + hexadecanoate + H(+); 1,2-di-(9Z-octadecenoyl)-sn-glycero-3-phosphate + H2O = 2-(9Z-octadecenoyl)-sn-glycero-3-phosphate + (9Z)-octadecenoate + H(+); a 1-acyl-2-(5Z,8Z,11Z,14Z)-eicosatetraenoyl-sn-glycero-3-phosphate + H2O = 2-(5Z,8Z,11Z,14Z-eicosatetraenoyl)-sn-glycero-3-phosphate + a fatty acid + H(+); 1-hexadecanoyl-2-(9Z-octadecenoyl)-sn-glycero-3-phosphate + H2O = 2-(9Z-octadecenoyl)-sn-glycero-3-phosphate + hexadecanoate + H(+); 1-hexadecanoyl-2-(9Z-octadecenoyl)-sn-glycero-3-phospho-L-serine + H2O = 2-(9Z-octadecenoyl)-sn-glycero-3-phospho-L-serine + hexadecanoate + H(+); 1,2-di-(5Z,8Z,11Z,14Z)-eicosatetraenoyl-sn-glycero-3-phosphate + H2O = 2-(5Z,8Z,11Z,14Z-eicosatetraenoyl)-sn-glycero-3-phosphate + (5Z,8Z,11Z,14Z)-eicosatetraenoate + H(+); 1-octadecanoyl-2-(5Z,8Z,11Z,14Z-eicosatetraenoyl)-sn-glycero-3-phosphate + H2O = 2-(5Z,8Z,11Z,14Z-eicosatetraenoyl)-sn-glycero-3-phosphate + octadecanoate + H(+); a 1,2-diacyl-sn-glycero-3-phosphocholine + H2O = a 2-acyl-sn-glycero-3-phosphocholine + a fatty acid + H(+); a 1,2-diacyl-sn-glycero-3-phosphoethanolamine + H2O = a 2-acyl-sn-glycero-3-phosphoethanolamine + a fatty acid + H(+); a 1,2-diacyl-sn-glycero-3-phospho-L-serine + H2O = a 2-acyl-sn-glycero-3-phospho-L-serine + a fatty acid + H(+); a 1,2-diacyl-sn-glycero-3-phospho-(1'-sn-glycerol) + H2O = 2-acyl-sn-glycero-3-phospho-(1'-sn-glycerol) + a fatty acid + H(+); 1-hexadecanoyl-2-(9Z-octadecenoyl)-sn-glycero-3-phospho-(1'-sn-glycerol) + H2O = 2-(9Z-octadecenoyl)-sn-glycero-3-phospho-(1'-sn-glycerol) + hexadecanoate + H(+); 1-acyl-2-(5Z,8Z,11Z,14Z-eicosatetraenoyl)-sn-glycero-3-phosphocholine + H2O = 2-(5Z,8Z,11Z,14Z)-eicosatetraenoyl-sn-glycero-3-phosphocholine + a fatty acid + H(+); 1-acyl-2-(5Z,8Z,11Z,14Z)-eicosatetraenoyl-sn-glycero-3-phosphoethanolamine + H2O = 2-(5Z,8Z,11Z,14Z)-eicosatetraenoyl-sn-glycero-3-phosphoethanolamine + a fatty acid + H(+); 1-(9Z-octadecenoyl)-2-(7Z,10Z,13Z,16Z,19Z-docosapentaenoyl)-sn-glycero-3-phospho-1D-myo-inositol + H2O = 2-(7Z,10Z,13Z,16Z,19Z-docosapentaenoyl)-sn-glycero-3-phospho-1D-myo-inositol + (9Z)-octadecenoate + H(+); 1-(9Z-octadecenoyl)-2-(5Z,8Z,11Z,14Z-eicosatetraenoyl)-sn-glycero-3-phospho-1D-myo-inositol + H2O = 2-(5Z,8Z,11Z,14Z-eicosatetraenoyl)-sn-glycero-3-phospho-(1D-myo-inositol) + (9Z)-octadecenoate + H(+); 1,2-di-(9Z-octadecenoyl)-sn-glycero-3-phospho-1D-myo-inositol + H2O = 2-(9Z-octadecenoyl)-sn-glycero-3-phospho-1D-myo-inositol + (9Z)-octadecenoate + H(+); 1-(9Z-octadecenoyl)-2-(8Z,11Z,14Z-eicosatrienoyl)-sn-glycero-3-phospho-1D-myo-inositol + H2O = 2-(8Z,11Z,14Z-eicosatrienoyl)-sn-glycero-3-phospho-1D-myo-inositol + (9Z)-octadecenoate + H(+); 1,2-di-(9Z-octadecenoyl)-sn-glycero-3-phosphocholine + H2O = (9Z-octadecenoyl)-sn-glycero-3-phosphocholine + (9Z)-octadecenoate + H(+)
- GDP-mannose-dependent alpha-(1-6)-phosphatidylinositol dimannoside mannosyltransferase (EC 2.4.1.-), 2 proteins
- Lysophosphatidylinositol acyltransferase 10 (EC 2.3.1.-), 1 protein: a 2-acyl-sn-glycero-3-phospho-D-myo-inositol + an acyl-CoA = a 1,2-diacyl-sn-glycero-3-phospho-(1D-myo-inositol) + CoA; a 2-acyl-sn-glycero-3-phospho-D-myo-inositol + octadecanoyl-CoA = 1-octadecanoyl-2-acyl-sn-glycero-3-phospho-1D-myo-inositol + CoA
- GDP-mannose-dependent monoacylated alpha-(1-6)-phosphatidylinositol monomannoside mannosyltransferase (EC 2.4.1.346), 1 protein: a 1,2-diacyl-sn-glycero-3-phospho-[alpha-D-mannopyranosyl-(1<->6)-D-myo-inositol] + GDP-alpha-D-mannose = a 2,6-O-bis(alpha-D-mannopyranosyl)-1-phosphatidyl-1D-myo-inositol + GDP + H(+); a 1,2-diacyl-sn-glycero-3-phospho-[alpha-D-6-acyl-mannopyranosyl-(1<->6)-D-myo-inositol] + GDP-alpha-D-mannose = a 2-O-(alpha-D-mannosyl)-6-O-(6-O-acyl-alpha-D-mannosyl)-1-phosphatidyl-1D-myo-inositol + GDP + H(+)
